A KEGG ortholog group

Reactions catalysed
N-Acetylmuramoyl-Ala + H2O <=> N-Acetylmuramate + L-Alanine (R04112)

Functional classification
KEGG Orthology (KO) > Not Included in Pathway or Brite > Unclassified: metabolism > Glycan metabolism

The ortholog described above: cell wall hydrolase
KEGG ortholog K01449
Symbol: cwlJ

Genes in model organisms
Bacillus subtilis subsp. subtilis 168: cwlJ, ykvT

Cross-references
COG: COG3773
